Type: synthetic organic

Targets:
1. D2 receptor [DRD2] (antagonist; pKi 9.2; human; PMID 7907989, 8301592)
2. D3 receptor [DRD3] (antagonist; pKi 8.8; human; PMID 7907989, 8301592)
3. D4 receptor [DRD4] (antagonist; pKi 7.0; human; PMID 7475902)

Ligand: eticlopride